MNXR169536: reaction in the MetaNetX namespace

Reaction: (3E)-nonen-2-one (MNXM100467) + H(+) (MNXM1) + NADPH (MNXM738702) = NADP(+) (MNXM5) + nonan-2-one (MNXM99412)
Mass and charge balanced.

The same reaction in each source database:
- Rhea 50616: nonan-2-one + NADP(+) = (3E)-nonen-2-one + NADPH + H(+)
